RHEA:69436: 7-oxopregnenolone + NADPH + H(+) = 7beta-hydroxypregnenolone + NADP(+)

Left side:
- 7-oxopregnenolone [7-ketopregnenolone]: CHEBI:183807; formula C21H30O3, charge 0; SMILES CC(=O)[C@H]1CC[C@H]2[C@@H]3C(=O)C=C4C[C@@H](O)CC[C@]4(C)[C@H]3CC[C@]12C
- NADPH [NADPH(4−)]: CHEBI:57783; formula C21H26N7O17P3, charge -4; SMILES NC(=O)C1=CN([C@@H]2O[C@H](COP(=O)([O-])OP(=O)([O-])OC[C@H]3O[C@@H](n4cnc5c(N)ncnc54)[C@H](OP(=O)([O-])[O-])[C@@H]3O)[C@@H](O)[C@H]2O)C=CC1
- H(+) [hydron]: CHEBI:15378; formula H, charge 1; SMILES [H+]
Right side:
- 7beta-hydroxypregnenolone [7β-hydroxypregnenolone]: CHEBI:183806; formula C21H32O3, charge 0; SMILES CC(=O)[C@H]1CC[C@H]2[C@@H]3[C@@H](O)C=C4C[C@@H](O)CC[C@]4(C)[C@H]3CC[C@]12C
- NADP(+) [NADP(3−)]: CHEBI:58349; formula C21H25N7O17P3, charge -3; SMILES NC(=O)c1ccc[n+]([C@@H]2O[C@H](COP(=O)([O-])OP(=O)([O-])OC[C@H]3O[C@@H](n4cnc5c(N)ncnc54)[C@H](OP(=O)([O-])[O-])[C@@H]3O)[C@@H](O)[C@H]2O)c1
Reaction SMILES (left to right): [H][C@]12CC[C@]3(C)[C@@H](C(C)=O)CC[C@@]3([H])[C@]1([H])C(=O)/C=C1/C[C@@H](O)CC[C@@]12C.NC(=O)C1=CN([C@@H]2O[C@H](COP(=O)([O-])OP(=O)([O-])OC[C@H]3O[C@@H](N4C=NC5=C4N=CN=C5N)[C@H](OP(=O)([O-])[O-])[C@@H]3O)[C@@H](O)[C@H]2O)C=CC1.[H+]>>[H][C@]12CC[C@]3(C)[C@@H](C(C)=O)CC[C@@]3([H])[C@]1([H])[C@@H](O)/C=C1/C[C@@H](O)CC[C@@]12C.NC(=O)C1=CC=C[N+]([C@@H]2O[C@H](COP(=O)([O-])OP(=O)([O-])OC[C@H]3O[C@@H](N4C=NC5=C4N=CN=C5N)[C@H](OP(=O)([O-])[O-])[C@@H]3O)[C@@H](O)[C@H]2O)=C1
Status: approved, chemically balanced.
Gene Ontology function: GO:0047022 7-beta-hydroxysteroid dehydrogenase (NADP+) activity
Specific form of: a 7beta-hydroxysteroid + NADP(+) = a 7-oxosteroid + NADPH + H(+) (RHEA:20233)

Enzymes curated in Swiss-Prot (9 proteins, 9 organisms):
- Homo sapiens (Human): HSD11B1, 11-beta-hydroxysteroid dehydrogenase 1 (P28845; physiological direction left-to-right; experimental; PMID:17593962)
- Bos taurus (Bovine): 11-beta-hydroxysteroid dehydrogenase 1 (Q8HZJ8; physiological direction left-to-right; by similarity)
- Cavia porcellus (Guinea pig): HSD11B1, 11-beta-hydroxysteroid dehydrogenase 1 (Q6QLL4; physiological direction left-to-right; by similarity)
- Mesocricetus auratus (Golden hamster): HSD11B1, 11-beta-hydroxysteroid dehydrogenase 1 (Q6R0J2; physiological direction left-to-right; by similarity)
- Mus musculus (Mouse): Hsd11b1, 11-beta-hydroxysteroid dehydrogenase 1 (P50172; physiological direction left-to-right; by similarity)
- Oryctolagus cuniculus (Rabbit): HSD11B1, 11-beta-hydroxysteroid dehydrogenase 1 (Q7M3I4; physiological direction left-to-right; by similarity)
- Ovis aries (Sheep): HSD11B1, 11-beta-hydroxysteroid dehydrogenase 1 (P51975; physiological direction left-to-right; by similarity)
- Rattus norvegicus (Rat): Hsd11b1, 11-beta-hydroxysteroid dehydrogenase 1 (P16232; physiological direction left-to-right; by similarity)
- Saimiri sciureus (Common squirrel monkey): HSD11B1, 11-beta-hydroxysteroid dehydrogenase 1 (Q29608; physiological direction left-to-right; by similarity)

Literature: PMID:17593962
